Automatic matches of the figure's words to Homo sapiens gene names (unchecked): TRAF2, XBP1, EIF2A, ATF4, ATF6
Automatic matches of the figure's words to Mus musculus gene names (unchecked): Traf2, Xbp1, Eif2a, Atf4, Atf6, da

Caption: Overview of unfolded protein response. Following endoplasmic reticulum (ER), misfolded/unfolded proteins bind and sequester GRP78 (Binding immunoglobulin protein), thus activating the unfolded protein response (UPR). This results in activation of the three signalling cascades, IRE1 (inositol requiring enzyme 1), PERK (protein kinase RNA-like ER kinase) and ATF6 (activating transcription factor-6). Following dissociation from GRP78, IRE1 undergoes homodimersation and autophosphorylation. It can then induces XBP1 (x-box binding protein 1) splicing, activated RIDD (regulated IRE1-dependent decay) or recruits TRAF2 (TNF receptor associated factor 2) resulting in ASK1 (apoptosis signal-regulating kinase 1) phosphorylation, which then phosphorylates the c-Jun N-terminal kinase (JNK). Activation of the PERK pathway, results in eIF2α (eukaryotic translation initiation factor 2α) phosphorylation, which in turn inhibit protein synthesis and activate ATF4 (activated transcription factor 4). In terms of ATF6, it translocates to the Golgi where it is cleaved and migrates to the nucleus. XBP1, ATF4 and ATF6 regulate various genes called in chaperone proteins synthesis, ER-associated degradation (ERAD), lipid synthesis and redox homeostasis.
Paper: Recent Advances on Drug Development and Emerging Therapeutic Agents Through Targeting Cellular Homeostasis for Ageing and Cardiovascular Disease. Tayyiba Azam, et al. Front Aging. 2022;3:888190. PMC9261412, F3
Pathway figure: Recent Advances on Drug Development and Emerging Therapeutic Agents Through Targeting Cellular Homeostasis for Ageing and Cardiovascular Disease
